Set: NONAPRENYL_DIPHOSPHATE_BIOSYNTHESIS_III
Species: Arabidopsis thaliana
Database: PlantGSEA
Description: nonaprenyl diphosphate biosynthesis III
Collection: other

Genes (14):
AT2G18620, AT3G14530, AT3G20160, AT3G29430, AT3G32040, ERA1, FTA, GGPS1, GGPS2, GGPS3, GGPS4, GGPS6, SPS1, SPS2
